Smallbone2013 - Yeast metabolic model with modular rate law, merged with Pritchard 2002 (BioModels BIOMD0000000473): genome-scale metabolic model of Saccharomyces cerevisiae S288C

The model has 298 reactions, 713 metabolites and 0 genes. Metabolites by compartment: cell 703, extracellular 10.
The model assigns no subsystems; reactions are grouped by the KEGG pathway of their KEGG reaction, so a group may be only a fragment of its pathway.

Subsystems (reactions, genes):
- Reactions with no subsystem: 86, 0
- Purine metabolism: 24, 0
- Aminoacyl-tRNA biosynthesis: 20, 0
- Pyruvate metabolism: 16, 0
- Phenylalanine, tyrosine and tryptophan biosynthesis: 16, 0
- Pyrimidine metabolism: 14, 0
- Valine, leucine and isoleucine biosynthesis: 11, 0
- One carbon pool by folate: 11, 0
- Alanine, aspartate and glutamate metabolism: 11, 0
- Glycerophospholipid metabolism: 10, 0
- Carbon fixation pathways in prokaryotes: 10, 0
- Cysteine and methionine metabolism: 10, 0
- Glycine, serine and threonine metabolism: 10, 0
- Transport reactions: 10, 0
- Lysine biosynthesis: 9, 0
- Histidine metabolism: 8, 0
- Glycolysis / Gluconeogenesis: 8, 0
- Carbon fixation in photosynthetic organisms: 8, 0
- Steroid biosynthesis: 8, 0
- Terpenoid backbone biosynthesis: 8, 0
- Citrate cycle (TCA cycle): 7, 0
- Riboflavin metabolism: 5, 0
- Arginine and proline metabolism: 5, 0
- Glyoxylate and dicarboxylate metabolism: 5, 0
- Methane metabolism: 5, 0
- Valine, leucine and isoleucine degradation: 4, 0
- Starch and sucrose metabolism: 3, 0
- Glycerolipid metabolism: 3, 0
- Lysine degradation: 3, 0
- Sphingolipid metabolism: 3, 0
- Pentose phosphate pathway: 3, 0
- Glucosinolate biosynthesis: 3, 0
- Amino sugar and nucleotide sugar metabolism: 3, 0
- Pantothenate and CoA biosynthesis: 2, 0
- Propanoate metabolism: 2, 0
- Sulfur metabolism: 2, 0
- Streptomycin biosynthesis: 2, 0
- Glutathione metabolism: 2, 0
- Fructose and mannose metabolism: 2, 0
- Inositol phosphate metabolism: 2, 0
- Pentose and glucuronate interconversions: 2, 0
- Fatty acid biosynthesis: 1, 0
- Tetracycline biosynthesis: 1, 0
- Aflatoxin biosynthesis: 1, 0
- Folate biosynthesis: 1, 0
- N-Glycan biosynthesis: 1, 0
- Porphyrin and chlorophyll metabolism: 1, 0
- Cyanoamino acid metabolism: 1, 0
- Butirosin and neomycin biosynthesis: 1, 0
- Synthesis and degradation of ketone bodies: 1, 0
- Butanoate metabolism: 1, 0
- Phenylalanine metabolism: 1, 0
- Tropane, piperidine and pyridine alkaloid biosynthesis: 1, 0
- Ubiquinone and other terpenoid-quinone biosynthesis: 1, 0
- Tyrosine metabolism: 1, 0
- Novobiocin biosynthesis: 1, 0
- Isoquinoline alkaloid biosynthesis: 1, 0
- Galactose metabolism: 1, 0

Biomass reaction growth: 1.1348 (1->3)-beta-D-glucan + 0.046 AMP + 59.276 ATP + 0.0447 CMP + 0.0036 dAMP + 0.0024 dCMP + 0.0024 dGMP + 0.0036 dTMP + 0.5185 glycogen + 0.046 GMP + 0.8079 mannan + 0.00099 riboflavin + 0.02 sulphate + 0.0234 trehalose + 0.0599 UMP + 1.1348 (1->6)-beta-D-glucan + 0.4588 Ala-tRNA(Ala) + 0.1607 Arg-tRNA(Arg) + 0.1017 Asn-tRNA(Asn) + 0.2975 Asp-tRNA(Asp) + 0.0066 Cys-tRNA(Cys) + 0.1054 Gln-tRNA(Gln) + 0.3018 Glu-tRNA(Glu) + 0.2904 Gly-tRNA(Gly) + 0.0663 His-tRNA(His) + 0.1927 Ile-tRNA(Ile) + 0.2964 Leu-tRNA(Leu) + 0.2862 Lys-tRNA(Lys) + 0.0507 Met-tRNA(Met) + 0.1339 Phe-tRNA(Phe) + 0.1647 Pro-tRNA(Pro) + 0.00039 phosphatidyl-L-serine + 0.001583 1-phosphatidyl-1D-myo-inositol + 0.1854 Ser-tRNA(Ser) + 0.1914 Thr-tRNA(Thr) + 0.0284 Trp-tRNA(Trp) + 0.102 Tyr-tRNA(Tyr) + 0.2646 Val-tRNA(Val) + 5.6e-05 14-demethyllanosterol + 0.00051708 inositol-P-ceramide A (C26) + 9.6e-05 episterol + 0.000125 ergosta-5,7,22,24(28)-tetraen-3beta-ol + 0.0056 ergosterol + 0.000812 ergosterol ester + 0.0005356 decanoate + 0.000114 fecosterol + 3.2e-05 lanosterol + 0.00288 phosphatidylcholine + 0.000697 phosphatidylethanolamine + 0.000781 triglyceride + 1.5e-05 zymosterol => 59.276 ADP + 58.7 phosphate + 0.4588 tRNA(Ala) + 0.1607 tRNA(Arg) + 0.1017 tRNA(Asn) + 0.2975 tRNA(Asp) + 0.0066 tRNA(Cys) + 0.1054 tRNA(Gln) + 0.3018 tRNA(Glu) + 0.2904 tRNA(Gly) + 0.0663 tRNA(His) + 0.1927 tRNA(Ile) + 0.2964 tRNA(Leu) + 0.2862 tRNA(Lys) + 0.0507 tRNA(Met) + 0.1339 tRNA(Phe) + 0.1647 tRNA(Pro) + 0.1854 tRNA(Ser) + 0.1914 tRNA(Thr) + 0.0284 tRNA(Trp) + 0.102 tRNA(Tyr) + 0.2646 tRNA(Val)